Candidate Homo sapiens genes, from OCR of the figure and alias matching: EGFR, RHEB, MTOR, EIF4E, TSC2, SKP2

Caption: A schematic composite of the complex protein circuitries identified by the authors and others utilizing immunohistochemistry in cases of HSIL and/or invasive squamous cell carcinoma of the uterine cervix [, , ] and depicting established interrelationships with both HPV-encoded oncoproteins - E5, E6, and E7 [–, , , ] and with the mTOR pathway. HPV infection of cervical squamous epithelium leads to the incorporation of HPVoncogenes, E5, E6 and E7 into the genome resulting in the production of the corresponding oncoproteins. E5 activates EGFR and delays its degradation resulting in increased EGFR expression and then its signaling through the PI3'-K/Akt and ras/Raf kinase/ERK pathway, thereby contributing to phosphorylative activation of Akt and ERK1/2, respectively. This accounts for the expression of p-Akt and p-ERK1/2 in HSIL and invasive squamous cell carcinoma. Downstream signaling by p-Akt results in the constitutive activation and expression of p-mTOR (Ser 2448). Interaction of E6 oncoprotein with TSC2 (tuberin) contributes to signaling through the mTOR and probably ERK pathways [, , , ]. The former accounts for increased expression of p-p70S6K (Thr 389) and its downstream effector p-pS6 kinase and the latter collaborates with p-mTOR and contributes to activation of eIF4E through the phosphorylative inactivation of 4E-BP1. Additionally, p-ERK1/2 could contribute to mTOR pathway signaling by also contributing to the inactivation of TSC2 []. Translational synthesis of proteins including E7 oncoprotein results from the activation of eIF4E. E7 oncoprotein has been linked to growth and survival (immortalization) of HPV-associated, transformed cancer cells and to the signaling via the Akt/mTOR pathway by upregulating Akt activity. Cell cycle progression associated with mTOR and ERK pathway downstream signaling and aided by destabilization of wild type p53 by E6 oncoprotein is consistent with the increased expressions of Ki-67 and S phase kinase-associated protein (Skp) 2 and mitotic indices in HSIL and invasive squamous cell carcinoma. * indicates established immunohistochemical findings with respect to protein analytes; HSIL: high grade squamous intraepithelial lesion; HPV, human papilloma virus; mTOR, mammalian target of rapamycin; EGFR, epidermal growth factor receptor; PI3’-K, phosphatidylinositol 3-kinase; ERK, extracellular signal-regulated kinase; eIF4E, eukaryotic initiation factor 4E; 4E-BP1, 4E-binding protein-1.
Paper: Morphoproteomic Evidence of Constitutively Activated and Overexpressed mTOR Pathway in Cervical Squamous Carcinoma and High Grade Squamous Intraepithelial Lesions. Wei Feng, et al. Int J Clin Exp Pathol. 2009;2(3):249-260. PMC2600462, Figure 5
Pathway figure: Morphoproteomic Evidence of Constitutively Activated and Overexpressed mTOR Pathway in Cervical Squamous Carcinoma and High Grade Squamous Intraepithelial Lesions.
